A pathway curated in 207 organisms.

Sub-pathway: D-glycero-alpha-D-manno-heptose 7-phosphate and D-glycero-beta-D-manno-heptose 7-phosphate from sedoheptulose 7-phosphate
Step 1 of 1:
- Phosphoheptose isomerase (EC 5.3.1.28), 203 proteins: 2 D-sedoheptulose 7-phosphate = D-glycero-alpha-D-manno-heptose 7-phosphate + D-glycero-beta-D-manno-heptose 7-phosphate
- Probable phosphoheptose isomerase (EC 5.3.1.28), 3 proteins: 2 D-sedoheptulose 7-phosphate = D-glycero-alpha-D-manno-heptose 7-phosphate + D-glycero-beta-D-manno-heptose 7-phosphate
- Phosphoheptose isomerase 1 (EC 5.3.1.28), 1 protein: 2 D-sedoheptulose 7-phosphate = D-glycero-alpha-D-manno-heptose 7-phosphate + D-glycero-beta-D-manno-heptose 7-phosphate
- Phosphoheptose isomerase 2 (EC 5.3.1.28), 1 protein: 2 D-sedoheptulose 7-phosphate = D-glycero-alpha-D-manno-heptose 7-phosphate + D-glycero-beta-D-manno-heptose 7-phosphate

Pathway: D-glycero-D-manno-heptose 7-phosphate biosynthesis (carbohydrate biosynthesis).
